FYVE, RhoGEF and PH domain containing 5 (gene FGD5, UniProt A1L566, BMDBP02341)

Organism: Bos taurus
Type: enzyme
General function: Involved in zinc ion binding

Associated metabolites:
Zinc